Sulf2 (MGI:MGI:1919293)
Organism: Mus musculus
Type: Gene Ontology causal activity model

Annotated activities:
- Sulf2 has N-acetylglucosamine-6-sulfatase activity [PMID 12368295]
- Sulf2 has arylsulfatase activity [PMID 12368295]
- Sulf2 acts causally upstream of or within sulfur compound metabolic process [PMID 12368295]
- Sulf2 acts causally upstream of or within liver regeneration [PMID 23740243]
- Sulf2 acts causally upstream of or within positive regulation of canonical Wnt signaling pathway [PMID 23740243]
- Sulf2 acts causally upstream of or within regulation of hepatocyte proliferation [PMID 23740243]
- Sulf2 acts causally upstream of or within response to wounding [PMID 23740243]
Other statements:
- Sulf2 (located in extracellular region) [PMID 12368295]